Organism: Porphyromonas gingivalis (strain ATCC BAA-308 / W83)

Member: 2-succinyl-5-enolpyruvyl-6-hydroxy-3-cyclohexene-1-carboxylate synthase, gene menD (PG_1524), UniProt Q7MUI9, EC 2.2.1.9
  isochorismate + 2-oxoglutarate + H(+) = 5-enolpyruvoyl-6-hydroxy-2-succinyl-cyclohex-3-ene-1-carboxylate + CO2 [RHEA:25593]
  Cofactors: Mg(2+), Mn(2+), thiamine diphosphate
  Function: Catalyzes the thiamine diphosphate-dependent decarboxylation of 2-oxoglutarate and the subsequent addition of the resulting succinic semialdehyde-thiamine pyrophosphate anion to isochorismate to yield 2-succinyl-5-enolpyruvyl-6-hydroxy-3-cyclohexene-1-carboxylate (SEPHCHC).
  Evidence for the pathway: by sequence model

Sub-pathway: menaquinol from 1,4-dihydroxy-2-naphthoate
Step 2 of 2: Demethylmenaquinone methyltransferase, gene menG (PG_0977), UniProt Q7MVR7, EC 2.1.1.163
  a 2-demethylmenaquinol + S-adenosyl-L-methionine = a menaquinol + S-adenosyl-L-homocysteine + H(+) [RHEA:42640]
  Evidence for the pathway: by sequence model

Pathway: menaquinone biosynthesis (quinol/quinone metabolism) in Porphyromonas gingivalis (strain ATCC BAA-308 / W83).
